Malonyl-CoA biosynthesis in Synechococcus sp. (strain ATCC 27144 / PCC 6301 / SAUG 1402/1) (Anacystis nidulans)

Class: Lipid metabolism

Sub-pathway: malonyl-CoA from acetyl-CoA
Step 1 of 1: Acetyl-coenzyme A carboxylase carboxyl transferase subunit alpha, gene accA (syc0052_d), UniProt Q5N625, EC 2.1.3.15
  N(6)-carboxybiotinyl-L-lysyl-[protein] + acetyl-CoA = N(6)-biotinyl-L-lysyl-[protein] + malonyl-CoA [RHEA:54728]
  Location: Cytoplasm
  Function: Component of the acetyl coenzyme A carboxylase (ACC) complex. First, biotin carboxylase catalyzes the carboxylation of biotin on its carrier protein (BCCP) and then the CO(2) group is transferred by the carboxyltransferase to acetyl-CoA to form malonyl-CoA.
  Evidence for the pathway: by sequence model
Step 1 of 1: Acetyl-coenzyme A carboxylase carboxyl transferase subunit beta, gene accD (syc2139_c), UniProt Q5N041, EC 2.1.3.15
  N(6)-carboxybiotinyl-L-lysyl-[protein] + acetyl-CoA = N(6)-biotinyl-L-lysyl-[protein] + malonyl-CoA [RHEA:54728]
  Cofactors: Zn(2+)
  Location: Cytoplasm
  Evidence for the pathway: by sequence model
